An enzyme

[Reaction]
5,6,7,8-tetrahydromonapterin + NADP+ = 7,8-dihydromonapterin + NADPH + H+

[Reactions in KEGG]
5,6,7,8-Tetrahydromonapterin + NADP+ <=> 7,8-Dihydromonapterin + NADPH + H+ (R11019)

[Substrates]
5,6,7,8-tetrahydromonapterin; NADP+

[Products]
7,8-dihydromonapterin; NADPH; H+

[Pathways]
Folate biosynthesis (map00790)

The enzyme described above: dihydromonapterin reductase
EC 1.5.1.50
Class: Oxidoreductases > Acting on the CH-NH group of donors > With NAD+ or NADP+ as acceptor
Systematic name: 5,6,7,8-tetrahydromonapterin:NADP+ oxidoreductase
Also called: FolM; H2-MPt reductase

[Comment]
The enzyme, found in many Gram negative bacteria, also slowly reduces 7,8-dihydrofolate to 5,6,7,8-tetrahydrofolate (cf. EC 1.5.1.3, dihydrofolate reductase). The enzyme has no activity with NADH.

[Orthologs]
dihydromonapterin reductase / dihydrofolate reductase (folM, K13938): E. coli folM

[History]
EC 1.5.1.50 created 2015

[References]
Pribat A et al. FolX and FolM are essential for tetrahydromonapterin synthesis in Escherichia coli and Pseudomonas aeruginosa. J Bacteriol 192:475-82 (2010) PMID:19897652
